A KEGG ortholog group

Pathways
- Neuroactive ligand-receptor interaction (map04080)
- Hormone signaling (map04081)
- Vascular smooth muscle contraction (map04270)

Functional classification
- KEGG Orthology (KO) > Brite Hierarchies > Protein families: signaling and cellular processes > Cytokines and neuropeptides
- Cytokines and neuropeptides > Neuropeptides > GPCR binding

The ortholog described above: calcitonin
KEGG ortholog K12332
Symbol: CALC

Genes in model organisms
- Homo sapiens (human): CALCA, CALCB
- Mus musculus (house mouse): Calcb, Calca
- Rattus norvegicus (rat): Calcb, Calca
- Danio rerio (zebrafish): 101882884, calca

Cross-references
- GO: 0031716

References
- Nelkin BD et al. Structure and expression of a gene encoding human calcitonin and calcitonin gene related peptide. Biochem Biophys Res Commun 123:648-55 (1984) PMID:6148938
- Petermann JB et al. Identification in the human central nervous system, pituitary, and thyroid of a novel calcitonin gene-related peptide, and partial amino acid sequence in the spinal cord. J Biol Chem 262:542-5 (1987) PMID:3492492
